An enzyme

Reaction
- S-adenosyl-L-methionine + guanine748 in 23S rRNA = S-adenosyl-L-homocysteine + N1-methylguanine748 in 23S rRNA

Reactions in KEGG
- S-Adenosyl-L-methionine + rRNA <=> S-Adenosyl-L-homocysteine + rRNA containing N1-methylguanine (R07233)

Substrates
- S-adenosyl-L-methionine; guanine748 in 23S rRNA

Products
- S-adenosyl-L-homocysteine; N1-methylguanine748 in 23S rRNA

Name of this enzyme: 23S rRNA (guanine748-N1)-methyltransferase
EC 2.1.1.188
Class: Transferases > Transferring one-carbon groups > Methyltransferases
Systematic name: S-adenosyl-L-methionine:23S rRNA (guanine748-N1)-methyltransferase
Also called: Rlma(II); Rlma2; 23S rRNA m1G748 methyltransferase; RlmaII; Rlma II; tylosin-resistance methyltransferase RlmA(II); TlrB; rRNA large subunit methyltransferase II

Comment
- The enzyme specifically methylates guanine748 at N1 in 23S rRNA. The methyltransferase RlmAII confers resistance to the macrolide antibiotic tylosin in the drug-producing strain Streptomyces fradiae [1].

Orthologs
- 23S rRNA (guanine748-N1)-methyltransferase (rlmA2, K14336)

History
- EC 2.1.1.188 created 1976 as EC 2.1.1.51, part transferred 2010 to EC 2.1.1.188

References
- Douthwaite S et al. The tylosin-resistance methyltransferase RlmA(II) (TlrB) modifies the N-1 position of 23S rRNA nucleotide G748. J Mol Biol 337:1073-7 (2004) PMID:15046978
- Liu M et al. The tylosin resistance gene tlrB of Streptomyces fradiae encodes a methyltransferase that targets G748 in 23S rRNA. Mol Microbiol 37:811-20 (2000) PMID:10972803
- Lebars I et al. Structure of 23S rRNA hairpin 35 and its interaction with the tylosin-resistance  methyltransferase RlmAII. EMBO J 22:183-92 (2003) PMID:12514124
- Lebars I et al. Recognition elements in rRNA for the tylosin resistance methyltransferase RlmA(II). J Mol Biol 372:525-34 (2007) PMID:17673230
- Douthwaite S et al. Interaction of the tylosin-resistance methyltransferase RlmA II at its rRNA target differs from the orthologue RlmA I. J Mol Biol 378:969-75 (2008) PMID:18406425
- Liu M and Douthwaite S. Methylation at nucleotide G745 or G748 in 23S rRNA distinguishes Gram-negative from Gram-positive bacteria. Mol Microbiol 44:195-204 (2002) PMID:11967079
